Pathway figure: Effect of GCN-2 kinase activation on glucotoxicity, cell integrity, and the mesothelial to mesenchymal transition in human peritoneal mesothelial cells
Paper: Activation of General Control Nonderepressible-2 Kinase Ameliorates Glucotoxicity in Human Peritoneal Mesothelial Cells, Preserves Their Integrity, and Prevents Mesothelial to Mesenchymal Transition. Theodoros Eleftheriadis, et al. Biomolecules. 2019 Dec;9(12):832. PMC6995539, Figure 8

Caption: The effect of GCN-2 kinase activation on glucotoxicity, cell integrity, and the mesothelial to mesenchymal transition in human peritoneal mesothelial cells. Under high-glucose conditions, glucose influx into mesothelial cells increases, likely due to the upregulation of glucose transporters. The elevated intracellular glucose is catabolized through the Krebs cycle and produces more electron donors (NADH and FADH2) than the oxidative phosphorylation chain has capacity to transfer electrons. The extra electrons convert molecular oxygen to superoxide. ROS inhibits the enzyme GAPDH, leading to accumulation of upstream glycolytic products, which are diverted to four noxious pathways. The polyol pathway utilizes NADPH, required for the reduction of glutathione. The hexosamine pathway results in the O-GlcNAc-modification of proteins, altering their function. For instance, the modification of Sp1 increases the transcription of the gene for the profibrotic TGF-β1. The lipid synthesis pathway produces DAG, an activator of PKC kinase able to activate NF-κB, known for its role in the expression of pro-inflammatory cytokines and TGF-β1. Finally, glyceraldehyde 3-phosphate is converted to MGO, a precursor of AGEs. All these glucotoxic events increase the production of the profibrotic TGF-β1 and pro-inflammatory cytokines, such as IL-8, and induce cell apoptosis and the mesothelial to mesenchymal transition—alterations involved in the peritoneal membrane pathology observed in PD patients with ultrafiltration failure. Activation of GCN-2 kinase by downregulating the expression of glucose transporters and glucose influx into the mesothelial cells prevents all of the above described glucotoxic pathways, preserves cell integrity, and prevents mesothelial to mesenchymal transition.
